Caption: Global view of the sphingolipid metabolism. Simplified representation of the four main pathways encompassing the synthesis of sphingolipid species, with ceramides as central compounds. Plain arrows indicate single reactions. Dashed arrows denote multiple reactions. De novo and sphingomyelin pathways result in ceramide synthesis from palmitic acid and sphingomyelin as ultimate precursors, respectively. The so-called salvage or catabolic pathway results in the production of the bioactive sphingosine-1 phosphate. Ceramide itself can be phosphorylated into the bioactive ceramide-1 phosphate. Finally, the hydrolytic or glycosphingolipid pathway leads to ceramide glycation. Galactosyl-ceramide is the precursor of sulfatides, not shown in the figure. The rest of the complex glycosphingolipids (lactosides, globosides, cerebrosides, and gangliosides) are derived from lactosyl ceramide (LacCer). All pathways are reversible except the de novo synthesis.
Paper: Gangliosides in Podocyte Biology and Disease. Berkan Savas, et al. Int J Mol Sci. 2020 Dec;21(24):9645. PMC7766259, F1
Pathway figure: Global view of the sphingolipid metabolism
